L-glutamate biosynthesis via GLT pathway in Antithamnion sp. (Red alga)

Class: Amino-acid biosynthesis

Sub-pathway: L-glutamate from 2-oxoglutarate and L-glutamine (ferredoxin route)
Step 1 of 1: Ferredoxin-dependent glutamate synthase, gene gltB, UniProt Q06434, EC 1.4.7.1
  2 oxidized [2Fe-2S]-[ferredoxin] + 2 L-glutamate = L-glutamine + 2 reduced [2Fe-2S]-[ferredoxin] + 2-oxoglutarate + 2 H(+) [RHEA:12128]
  Cofactors: [3Fe-4S] cluster, FAD, FMN
  Location: Plastid, chloroplast stroma
